A lipid-related gene of Saccharomyces cerevisiae S288c (LIPID MAPS Proteome Database).

Similarity: Belongs to the OSBP family. {ECO:0000305}.
GO function: lipid binding (IDA); oxysterol binding (ISS); phosphatidic acid binding (IDA); phosphatidylinositol-3,4-bisphosphate binding (IDA); phosphatidylinositol-3,5-bisphosphate binding (IDA); phosphatidylinositol-4-phosphate binding (IDA); phosphatidylinositol-5-phosphate binding (IDA)
GO process: endocytosis (IGI); exocytosis (IGI); maintenance of cell polarity (IGI); sterol homeostasis (IMP); sterol metabolic process (IGI); sterol transport (IGI)
GO component: cortical endoplasmic reticulum (IDA); cytoplasm (IDA); extrinsic component of membrane (IDA)
Domains: Oxysterol-binding protein; Oxysterol-binding protein, conserved site

This is OSH6, oxysterol-binding protein OSH6 (Saccharomyces cerevisiae S288c).